Hypomyelination
Key event 2107, AOP-Wiki

Level of organisation: Tissue
Upstream events: Antagonism, Thyroid Receptor; Reduced number of oligodendrocytes
Downstream events: Altered, white brain matter

Part of:
- Thyroid hormone antagonism leading to impaired oligodendrocyte maturation during development and subsequent decreased cognition (AOP 485, as key event)
- Unknown MIE altering cholesterol metabolism leading to decreased cognition (AOP 487, as key event)
- Increased reactive oxygen species production leading to decreased cognitive function (AOP 488, as key event)
- Inhibition of voltage-gated sodium channels leading to decreased cognition (AOP 489, as key event)
- Reduced oligodendrocyte differentiation during neurodevelopment leading to impaired learning and memory (AOP 525, as key event)
- Thyroid Peroxidase Inhibition Leading to Reduced, Swimming Performance via Hypomyelination (AOP 605, as key event)
- Thyroid Hormone Excess Leading to Reduced, Swimming Performance via Hypomyelination (AOP 608, as key event)